A compound

Properties
Formula: C96H160N10O26P2
Exact mass: 1931.0980
Mol weight: 1932.29

Reactions
Glycyl-tRNA(Gly) + Undecaprenyl-diphospho-N-acetylmuramoyl-(N-acetylglucosamine)-L-alanyl-D-isoglutaminyl-L-lysyl-D-alanyl-D-alanine <=> tRNA(Gly) + this compound (R08776, EC 2.3.2.16)
2 Glycyl-tRNA(Gly) + this compound <=> 2 tRNA(Gly) + Undecaprenyl-diphospho-N-acetylmuramoyl-(N-acetylglucosamine)-L-alanyl-D-isoglutaminyl-L-lysyl-(glycyl)3-D-alanyl-D-alanine (R08777, EC 2.3.2.17)

Pathways
Peptidoglycan biosynthesis (map00550)
Metabolic pathways (map01100)

Classification
Lipids > PR  Prenol lipids > PR03 Polyprenols > PR0303 Bactoprenol diphosphates

Name of this compound: Undecaprenyl-diphospho-N-acetylmuramoyl-(N-acetylglucosamine)-L-alanyl-D-isoglutaminyl-L-lysyl-(glycyl)-D-alanyl-D-alanine
KEGG compound C17541
Also called: Und-PP-MurNAc-(GlcNAc)-L-Ala-D-isoglutaminyl-L-Lys-(Gly)-D-Ala-D-Ala

Cross-references
PubChem: 96023886
